Molecular model of vesicle exocytosis

Organism: Plasmodium falciparum 3D7
Source: Malaria Parasite Metabolic Pathways (MPMP)

Proteins in the map:
- a-SNAP: PF3D7_0509000 (alpha-soluble nsf attachment protein, putative)
- Got1: PF3D7_0419200 (protein transport protein GOT1, putative)
- n-Sec1: PF3D7_0216400 (vacuolar protein sorting-associated protein 45, putative); PF3D7_0613700 (syntaxin binding protein, putative); PF3D7_0935200 (vacuolar protein sorting-associated protein 33, putative); PF3D7_1034000 (Sec1 family protein, putative, SLY1)
- NSF (EC 3.6.4.6): PF3D7_0303000 (N-ethylmaleimide-sensitive fusion protein)
- SNAP-25: PF3D7_1452500 (syntaxin-6, putative)
- Syntaxin: PF3D7_0210700 (syntaxin, Qa-SNARE family); PF3D7_0530100 (SNARE protein, putative); PF3D7_1104100 (syntaxin, Qa-SNARE family); PF3D7_1111300 (protein transport protein BOS1, putative); PF3D7_1210100 (syntaxin, Qa-SNARE family); PF3D7_1332000 (syntaxin, Qa-SNARE family); PF3D7_1432000 (syntaxin, Qa-SNARE family)
- VAMP: PF3D7_0826600 (SNARE protein, putative); PF3D7_1303200 (SNARE protein, putative); PF3D7_1439800 (vesicle-associated membrane protein, putative)

Category: Physiology > Protein Export
